Equation: (2E,6E)-farnesyl diphosphate = (+)-amorpha-4,11-diene + diphosphate
Left side:
- (2E,6E)-farnesyl diphosphate [2-trans,6-trans-farnesyl diphosphate(3−)]: CHEBI:175763; formula C15H25O7P2, charge -3; SMILES CC(C)=CCC/C(C)=C/CC/C(C)=C/COP(=O)([O-])OP(=O)([O-])[O-]
Right side:
- (+)-amorpha-4,11-diene [amorpha-4,11-diene]: CHEBI:52026; formula C15H24, charge 0; SMILES C=C(C)[C@@H]1CC[C@@H](C)[C@@H]2CCC(C)=C[C@@H]21
- diphosphate [diphosphate(3−)]: CHEBI:33019; formula HO7P2, charge -3; SMILES O=P([O-])([O-])OP(=O)([O-])O
Reaction SMILES (left to right): CC(C)=CCC/C(C)=C/CC/C(C)=C/COP(=O)([O-])OP(=O)([O-])[O-]>>[H][C@@]12CCC(C)=C[C@]1([H])[C@H](C(=C)C)CC[C@H]2C.O=P([O-])([O-])OP(=O)([O-])O
Status: approved, chemically balanced.

Enzymes curated in Swiss-Prot (1 proteins, 1 organisms):
- Artemisia annua (Sweet wormwood): AMS1 (Q9AR04; physiological direction left-to-right; experimental; PMID:11032404, PMID:11185551, PMID:11289612)

Literature: PMID:11032404, PMID:10626375, PMID:11185551, PMID:11289612, PMID:16143293

Enzyme classification: EC 4.2.3.24, amorpha-4,11-diene synthase
Gene Ontology function: GO:0034006 amorpha-4,11-diene synthase activity
Cross-references: MetaCyc RXN-8046; KEGG R07630
Rhea entry RHEA:18325.
